# ArgR regulon

Organism: Clostridium tetani E88
Source: RegPrecise 3
Regulator type: Transcription factor
Regulation mode: repressor
Size: 7 genes in 2 operons
Method: comparative genomics reconstruction; positions are relative to the first gene's start codon

Regulated operons:
Operon artP2-artP2-artQ2-artM2-argG-argH
  Sites: ATGTATAAATATTCGA at -226 (score 4.8); TTGCATAAATATAAAT at -73 (score 5.3)
  artP2 (CTC00557): Arginine ABC transporter, substrate-binding protein
  artP2 (CTC00558): Arginine ABC transporter, substrate-binding protein
  artQ2 (CTC00559): Arginine ABC transporter, permease protein
  artM2 (CTC00560): Arginine ABC transporter, ATP-binding protein
  argG (CTC00561): Argininosuccinate synthase (EC 6.3.4.5)
  argH (CTC00562): Argininosuccinate lyase (EC 4.3.2.1)
Operon argT
  Sites: ATTAATATTTATGCAC at -64 (score 4.7); TTGCATAAATATTAAT at -34 (score 5.1)
  argT (CTC00841): Predicted arginine uptake transporter

Biological process: Arginine biosynthesis
Effector: Arginine
Regulator family: ArgR
Regulator locus tag: CTC01572
Regulog: ArgR - Clostridia-1
